sintGEM: Glycerolipid metabolism (part 2 of 3)
Organism: Sungouiella intermedia
327 reactions and 19 genes.

- diglyceride (1-16:1, 2-18:1) + phosphatidylethanolamine (1-16:1, 2-16:1) ⇌ triglyceride (1-16:1, 2-18:1, 3-16:1) + 1-acylglycerophosphoethanolamine (16:1) in the endoplasmic reticulum membrane. PE (1-16:1, 2-16:1) diacylglycerol (1-16:1, 2-18:1) acyltransferase, ER membrane (EC 2.3.1.158), encoded by YNR008W. PMID 22345606.
- diglyceride (1-16:1, 2-18:1) + phosphatidylethanolamine (1-18:0, 2-16:1) ⇌ triglyceride (1-16:1, 2-18:1, 3-16:1) + 1-acylglycerophosphoethanolamine (18:0) in the endoplasmic reticulum membrane. PE (1-18:0, 2-16:1) diacylglycerol (1-16:1, 2-18:1) acyltransferase, ER membrane (EC 2.3.1.158), encoded by YNR008W. PMID 22345606.
- diglyceride (1-16:1, 2-18:1) + phosphatidylethanolamine (1-18:1, 2-16:1) ⇌ triglyceride (1-16:1, 2-18:1, 3-16:1) + 1-acylglycerophosphoethanolamine (18:1) in the endoplasmic reticulum membrane. PE (1-18:1, 2-16:1) diacylglycerol (1-16:1, 2-18:1) acyltransferase, ER membrane (EC 2.3.1.158), encoded by YNR008W. PMID 22345606.
- diglyceride (1-16:1, 2-18:1) + phosphatidylcholine (1-16:0, 2-16:1) ⇌ triglyceride (1-16:1, 2-18:1, 3-16:1) + 1-acylglycerophosphocholine (16:0) in the endoplasmic reticulum membrane. PC (1-16:0, 2-16:1) diacylglycerol (1-16:1, 2-18:1) acyltransferase, ER membrane (EC 2.3.1.158), encoded by YNR008W. PMID 22345606.
- diglyceride (1-16:1, 2-18:1) + phosphatidylcholine (1-16:1, 2-16:1) ⇌ triglyceride (1-16:1, 2-18:1, 3-16:1) + 1-acylglycerophosphocholine (16:1) in the endoplasmic reticulum membrane. PC (1-16:1, 2-16:1) diacylglycerol (1-16:1, 2-18:1) acyltransferase, ER membrane (EC 2.3.1.158), encoded by YNR008W. PMID 22345606.
- diglyceride (1-16:1, 2-18:1) + phosphatidylcholine (1-18:1, 2-16:1) ⇌ triglyceride (1-16:1, 2-18:1, 3-16:1) + 1-acylglycerophosphocholine (18:1) in the endoplasmic reticulum membrane. PC (1-18:1, 2-16:1) diacylglycerol (1-16:1, 2-18:1) acyltransferase, ER membrane (EC 2.3.1.158), encoded by YNR008W. PMID 22345606.
- diglyceride (1-16:1, 2-18:1) + phosphatidylcholine (1-18:1, 2-18:1) ⇌ triglyceride (1-16:1, 2-18:1, 3-18:1) + 1-acylglycerophosphocholine (18:1) in the endoplasmic reticulum membrane. PC (1-18:1, 2-18:1) diacylglycerol (1-16:1, 2-18:1) acyltransferase, ER membrane (EC 2.3.1.158), encoded by YNR008W. PMID 22345606.
- diglyceride (1-16:1, 2-18:1) + phosphatidylethanolamine (1-16:0, 2-18:1) ⇌ triglyceride (1-16:1, 2-18:1, 3-18:1) + 1-acylglycerophosphoethanolamine (16:0) in the endoplasmic reticulum membrane. PE (1-16:0, 2-18:1) diacylglycerol (1-16:1, 2-18:1) acyltransferase, ER membrane (EC 2.3.1.158), encoded by YNR008W. PMID 22345606.
- diglyceride (1-16:1, 2-18:1) + phosphatidylethanolamine (1-16:1, 2-18:1) ⇌ triglyceride (1-16:1, 2-18:1, 3-18:1) + 1-acylglycerophosphoethanolamine (16:1) in the endoplasmic reticulum membrane. PE (1-16:1, 2-18:1) diacylglycerol (1-16:1, 2-18:1) acyltransferase, ER membrane (EC 2.3.1.158), encoded by YNR008W. PMID 22345606.
- diglyceride (1-16:1, 2-18:1) + phosphatidylethanolamine (1-18:0, 2-18:1) ⇌ triglyceride (1-16:1, 2-18:1, 3-18:1) + 1-acylglycerophosphoethanolamine (18:0) in the endoplasmic reticulum membrane. PE (1-18:0, 2-18:1) diacylglycerol (1-16:1, 2-18:1) acyltransferase, ER membrane (EC 2.3.1.158), encoded by YNR008W. PMID 22345606.
- diglyceride (1-16:1, 2-18:1) + phosphatidylethanolamine (1-18:1, 2-18:1) ⇌ triglyceride (1-16:1, 2-18:1, 3-18:1) + 1-acylglycerophosphoethanolamine (18:1) in the endoplasmic reticulum membrane. PE (1-18:1, 2-18:1) diacylglycerol (1-16:1, 2-18:1) acyltransferase, ER membrane (EC 2.3.1.158), encoded by YNR008W. PMID 22345606.
- diglyceride (1-16:1, 2-18:1) + phosphatidylcholine (1-16:0, 2-18:1) ⇌ triglyceride (1-16:1, 2-18:1, 3-18:1) + 1-acylglycerophosphocholine (16:0) in the endoplasmic reticulum membrane. PC (1-16:0, 2-18:1) diacylglycerol (1-16:1, 2-18:1) acyltransferase, ER membrane (EC 2.3.1.158), encoded by YNR008W. PMID 22345606.
- diglyceride (1-16:1, 2-18:1) + phosphatidylcholine (1-16:1, 2-18:1) ⇌ triglyceride (1-16:1, 2-18:1, 3-18:1) + 1-acylglycerophosphocholine (16:1) in the endoplasmic reticulum membrane. PC (1-16:1, 2-18:1) diacylglycerol (1-16:1, 2-18:1) acyltransferase, ER membrane (EC 2.3.1.158), encoded by YNR008W. PMID 22345606.
- diglyceride (1-16:1, 2-18:1) + phosphatidylcholine (1-18:0, 2-18:1) ⇌ triglyceride (1-16:1, 2-18:1, 3-18:1) + 1-acylglycerophosphocholine (18:0) in the endoplasmic reticulum membrane. PC (1-18:0, 2-18:1) diacylglycerol (1-16:1, 2-18:1) acyltransferase, ER membrane (EC 2.3.1.158), encoded by YNR008W. PMID 22345606.
- diglyceride (1-18:0, 2-18:1) + phosphatidylcholine (1-18:0, 2-16:1) ⇌ triglyceride (1-18:0, 2-18:1, 3-16:1) + 1-acylglycerophosphocholine (18:0) in the endoplasmic reticulum membrane. PC (1-18:0, 2-16:1) diacylglycerol (1-18:0, 2-18:1) acyltransferase, ER membrane (EC 2.3.1.158), encoded by YNR008W. PMID 22345606.
- diglyceride (1-18:0, 2-18:1) + phosphatidylethanolamine (1-16:0, 2-16:1) ⇌ triglyceride (1-18:0, 2-18:1, 3-16:1) + 1-acylglycerophosphoethanolamine (16:0) in the endoplasmic reticulum membrane. PE (1-16:0, 2-16:1) diacylglycerol (1-18:0, 2-18:1) acyltransferase, ER membrane (EC 2.3.1.158), encoded by YNR008W. PMID 22345606.
- diglyceride (1-18:0, 2-18:1) + phosphatidylethanolamine (1-16:1, 2-16:1) ⇌ triglyceride (1-18:0, 2-18:1, 3-16:1) + 1-acylglycerophosphoethanolamine (16:1) in the endoplasmic reticulum membrane. PE (1-16:1, 2-16:1) diacylglycerol (1-18:0, 2-18:1) acyltransferase, ER membrane (EC 2.3.1.158), encoded by YNR008W. PMID 22345606.
- diglyceride (1-18:0, 2-18:1) + phosphatidylethanolamine (1-18:0, 2-16:1) ⇌ triglyceride (1-18:0, 2-18:1, 3-16:1) + 1-acylglycerophosphoethanolamine (18:0) in the endoplasmic reticulum membrane. PE (1-18:0, 2-16:1) diacylglycerol (1-18:0, 2-18:1) acyltransferase, ER membrane (EC 2.3.1.158), encoded by YNR008W. PMID 22345606.
- diglyceride (1-18:0, 2-18:1) + phosphatidylethanolamine (1-18:1, 2-16:1) ⇌ triglyceride (1-18:0, 2-18:1, 3-16:1) + 1-acylglycerophosphoethanolamine (18:1) in the endoplasmic reticulum membrane. PE (1-18:1, 2-16:1) diacylglycerol (1-18:0, 2-18:1) acyltransferase, ER membrane (EC 2.3.1.158), encoded by YNR008W. PMID 22345606.
- diglyceride (1-18:0, 2-18:1) + phosphatidylcholine (1-16:0, 2-16:1) ⇌ triglyceride (1-18:0, 2-18:1, 3-16:1) + 1-acylglycerophosphocholine (16:0) in the endoplasmic reticulum membrane. PC (1-16:0, 2-16:1) diacylglycerol (1-18:0, 2-18:1) acyltransferase, ER membrane (EC 2.3.1.158), encoded by YNR008W. PMID 22345606.
- diglyceride (1-18:0, 2-18:1) + phosphatidylcholine (1-16:1, 2-16:1) ⇌ triglyceride (1-18:0, 2-18:1, 3-16:1) + 1-acylglycerophosphocholine (16:1) in the endoplasmic reticulum membrane. PC (1-16:1, 2-16:1) diacylglycerol (1-18:0, 2-18:1) acyltransferase, ER membrane (EC 2.3.1.158), encoded by YNR008W. PMID 22345606.
- diglyceride (1-18:0, 2-18:1) + phosphatidylcholine (1-18:1, 2-16:1) ⇌ triglyceride (1-18:0, 2-18:1, 3-16:1) + 1-acylglycerophosphocholine (18:1) in the endoplasmic reticulum membrane. PC (1-18:1, 2-16:1) diacylglycerol (1-18:0, 2-18:1) acyltransferase, ER membrane (EC 2.3.1.158), encoded by YNR008W. PMID 22345606.
- diglyceride (1-18:0, 2-18:1) + phosphatidylcholine (1-18:1, 2-18:1) ⇌ triglyceride (1-18:0, 2-18:1, 3-18:1) + 1-acylglycerophosphocholine (18:1) in the endoplasmic reticulum membrane. PC (1-18:1, 2-18:1) diacylglycerol (1-18:0, 2-18:1) acyltransferase, ER membrane (EC 2.3.1.158), encoded by YNR008W. PMID 22345606.
- diglyceride (1-18:0, 2-18:1) + phosphatidylethanolamine (1-16:0, 2-18:1) ⇌ triglyceride (1-18:0, 2-18:1, 3-18:1) + 1-acylglycerophosphoethanolamine (16:0) in the endoplasmic reticulum membrane. PE (1-16:0, 2-18:1) diacylglycerol (1-18:0, 2-18:1) acyltransferase, ER membrane (EC 2.3.1.158), encoded by YNR008W. PMID 22345606.
- diglyceride (1-18:0, 2-18:1) + phosphatidylethanolamine (1-16:1, 2-18:1) ⇌ triglyceride (1-18:0, 2-18:1, 3-18:1) + 1-acylglycerophosphoethanolamine (16:1) in the endoplasmic reticulum membrane. PE (1-16:1, 2-18:1) diacylglycerol (1-18:0, 2-18:1) acyltransferase, ER membrane (EC 2.3.1.158), encoded by YNR008W. PMID 22345606.
- diglyceride (1-18:0, 2-18:1) + phosphatidylethanolamine (1-18:0, 2-18:1) ⇌ triglyceride (1-18:0, 2-18:1, 3-18:1) + 1-acylglycerophosphoethanolamine (18:0) in the endoplasmic reticulum membrane. PE (1-18:0, 2-18:1) diacylglycerol (1-18:0, 2-18:1) acyltransferase, ER membrane (EC 2.3.1.158), encoded by YNR008W. PMID 22345606.
- diglyceride (1-18:0, 2-18:1) + phosphatidylethanolamine (1-18:1, 2-18:1) ⇌ triglyceride (1-18:0, 2-18:1, 3-18:1) + 1-acylglycerophosphoethanolamine (18:1) in the endoplasmic reticulum membrane. PE (1-18:1, 2-18:1) diacylglycerol (1-18:0, 2-18:1) acyltransferase, ER membrane (EC 2.3.1.158), encoded by YNR008W. PMID 22345606.
- diglyceride (1-18:0, 2-18:1) + phosphatidylcholine (1-16:0, 2-18:1) ⇌ triglyceride (1-18:0, 2-18:1, 3-18:1) + 1-acylglycerophosphocholine (16:0) in the endoplasmic reticulum membrane. PC (1-16:0, 2-18:1) diacylglycerol (1-18:0, 2-18:1) acyltransferase, ER membrane (EC 2.3.1.158), encoded by YNR008W. PMID 22345606.
- diglyceride (1-18:0, 2-18:1) + phosphatidylcholine (1-16:1, 2-18:1) ⇌ triglyceride (1-18:0, 2-18:1, 3-18:1) + 1-acylglycerophosphocholine (16:1) in the endoplasmic reticulum membrane. PC (1-16:1, 2-18:1) diacylglycerol (1-18:0, 2-18:1) acyltransferase, ER membrane (EC 2.3.1.158), encoded by YNR008W. PMID 22345606.
- diglyceride (1-18:0, 2-18:1) + phosphatidylcholine (1-18:0, 2-18:1) ⇌ triglyceride (1-18:0, 2-18:1, 3-18:1) + 1-acylglycerophosphocholine (18:0) in the endoplasmic reticulum membrane. PC (1-18:0, 2-18:1) diacylglycerol (1-18:0, 2-18:1) acyltransferase, ER membrane (EC 2.3.1.158), encoded by YNR008W. PMID 22345606.
- diglyceride (1-18:1, 2-18:1) + phosphatidylcholine (1-18:0, 2-16:1) ⇌ triglyceride (1-18:1, 2-18:1, 3-16:1) + 1-acylglycerophosphocholine (18:0) in the endoplasmic reticulum membrane. PC (1-18:0, 2-16:1) diacylglycerol (1-18:1, 2-18:1) acyltransferase, ER membrane (EC 2.3.1.158), encoded by YNR008W. PMID 22345606.
- diglyceride (1-18:1, 2-18:1) + phosphatidylethanolamine (1-16:0, 2-16:1) ⇌ triglyceride (1-18:1, 2-18:1, 3-16:1) + 1-acylglycerophosphoethanolamine (16:0) in the endoplasmic reticulum membrane. PE (1-16:0, 2-16:1) diacylglycerol (1-18:1, 2-18:1) acyltransferase, ER membrane (EC 2.3.1.158), encoded by YNR008W. PMID 22345606.
- diglyceride (1-18:1, 2-18:1) + phosphatidylethanolamine (1-16:1, 2-16:1) ⇌ triglyceride (1-18:1, 2-18:1, 3-16:1) + 1-acylglycerophosphoethanolamine (16:1) in the endoplasmic reticulum membrane. PE (1-16:1, 2-16:1) diacylglycerol (1-18:1, 2-18:1) acyltransferase, ER membrane (EC 2.3.1.158), encoded by YNR008W. PMID 22345606.
- diglyceride (1-18:1, 2-18:1) + phosphatidylethanolamine (1-18:0, 2-16:1) ⇌ triglyceride (1-18:1, 2-18:1, 3-16:1) + 1-acylglycerophosphoethanolamine (18:0) in the endoplasmic reticulum membrane. PE (1-18:0, 2-16:1) diacylglycerol (1-18:1, 2-18:1) acyltransferase, ER membrane (EC 2.3.1.158), encoded by YNR008W. PMID 22345606.
- diglyceride (1-18:1, 2-18:1) + phosphatidylethanolamine (1-18:1, 2-16:1) ⇌ triglyceride (1-18:1, 2-18:1, 3-16:1) + 1-acylglycerophosphoethanolamine (18:1) in the endoplasmic reticulum membrane. PE (1-18:1, 2-16:1) diacylglycerol (1-18:1, 2-18:1) acyltransferase, ER membrane (EC 2.3.1.158), encoded by YNR008W. PMID 22345606.
- diglyceride (1-18:1, 2-18:1) + phosphatidylcholine (1-16:0, 2-16:1) ⇌ triglyceride (1-18:1, 2-18:1, 3-16:1) + 1-acylglycerophosphocholine (16:0) in the endoplasmic reticulum membrane. PC (1-16:0, 2-16:1) diacylglycerol (1-18:1, 2-18:1) acyltransferase, ER membrane (EC 2.3.1.158), encoded by YNR008W. PMID 22345606.
- diglyceride (1-18:1, 2-18:1) + phosphatidylcholine (1-16:1, 2-16:1) ⇌ triglyceride (1-18:1, 2-18:1, 3-16:1) + 1-acylglycerophosphocholine (16:1) in the endoplasmic reticulum membrane. PC (1-16:1, 2-16:1) diacylglycerol (1-18:1, 2-18:1) acyltransferase, ER membrane (EC 2.3.1.158), encoded by YNR008W. PMID 22345606.
- diglyceride (1-18:1, 2-18:1) + phosphatidylcholine (1-18:1, 2-16:1) ⇌ triglyceride (1-18:1, 2-18:1, 3-16:1) + 1-acylglycerophosphocholine (18:1) in the endoplasmic reticulum membrane. PC (1-18:1, 2-16:1) diacylglycerol (1-18:1, 2-18:1) acyltransferase, ER membrane (EC 2.3.1.158), encoded by YNR008W. PMID 22345606.
- diglyceride (1-18:1, 2-18:1) + phosphatidylcholine (1-18:1, 2-18:1) ⇌ triglyceride (1-18:1, 2-18:1, 3-18:1) + 1-acylglycerophosphocholine (18:1) in the endoplasmic reticulum membrane. PC (1-18:1, 2-18:1) diacylglycerol (1-18:1, 2-18:1) acyltransferase, ER membrane (EC 2.3.1.158), encoded by YNR008W. PMID 22345606.
- diglyceride (1-18:1, 2-18:1) + phosphatidylethanolamine (1-16:0, 2-18:1) ⇌ triglyceride (1-18:1, 2-18:1, 3-18:1) + 1-acylglycerophosphoethanolamine (16:0) in the endoplasmic reticulum membrane. PE (1-16:0, 2-18:1) diacylglycerol (1-18:1, 2-18:1) acyltransferase, ER membrane (EC 2.3.1.158), encoded by YNR008W. PMID 22345606.
- diglyceride (1-18:1, 2-18:1) + phosphatidylethanolamine (1-16:1, 2-18:1) ⇌ triglyceride (1-18:1, 2-18:1, 3-18:1) + 1-acylglycerophosphoethanolamine (16:1) in the endoplasmic reticulum membrane. PE (1-16:1, 2-18:1) diacylglycerol (1-18:1, 2-18:1) acyltransferase, ER membrane (EC 2.3.1.158), encoded by YNR008W. PMID 22345606.
- diglyceride (1-18:1, 2-18:1) + phosphatidylethanolamine (1-18:0, 2-18:1) ⇌ triglyceride (1-18:1, 2-18:1, 3-18:1) + 1-acylglycerophosphoethanolamine (18:0) in the endoplasmic reticulum membrane. PE (1-18:0, 2-18:1) diacylglycerol (1-18:1, 2-18:1) acyltransferase, ER membrane (EC 2.3.1.158), encoded by YNR008W. PMID 22345606.
- diglyceride (1-18:1, 2-18:1) + phosphatidylethanolamine (1-18:1, 2-18:1) ⇌ triglyceride (1-18:1, 2-18:1, 3-18:1) + 1-acylglycerophosphoethanolamine (18:1) in the endoplasmic reticulum membrane. PE (1-18:1, 2-18:1) diacylglycerol (1-18:1, 2-18:1) acyltransferase, ER membrane (EC 2.3.1.158), encoded by YNR008W. PMID 22345606.
- diglyceride (1-18:1, 2-18:1) + phosphatidylcholine (1-16:0, 2-18:1) ⇌ triglyceride (1-18:1, 2-18:1, 3-18:1) + 1-acylglycerophosphocholine (16:0) in the endoplasmic reticulum membrane. PC (1-16:0, 2-18:1) diacylglycerol (1-18:1, 2-18:1) acyltransferase, ER membrane (EC 2.3.1.158), encoded by YNR008W. PMID 22345606.
- diglyceride (1-18:1, 2-18:1) + phosphatidylcholine (1-16:1, 2-18:1) ⇌ triglyceride (1-18:1, 2-18:1, 3-18:1) + 1-acylglycerophosphocholine (16:1) in the endoplasmic reticulum membrane. PC (1-16:1, 2-18:1) diacylglycerol (1-18:1, 2-18:1) acyltransferase, ER membrane (EC 2.3.1.158), encoded by YNR008W. PMID 22345606.
- diglyceride (1-18:1, 2-18:1) + phosphatidylcholine (1-18:0, 2-18:1) ⇌ triglyceride (1-18:1, 2-18:1, 3-18:1) + 1-acylglycerophosphocholine (18:0) in the endoplasmic reticulum membrane. PC (1-18:0, 2-18:1) diacylglycerol (1-18:1, 2-18:1) acyltransferase, ER membrane (EC 2.3.1.158), encoded by YNR008W. PMID 22345606.
- stearoyl-CoA + diglyceride (1-16:0, 2-18:1) → coenzyme A + triglyceride (1-16:0, 2-18:1, 3-18:0) in the endoplasmic reticulum membrane. diacylglycerol acyltransferase (1-16:0, 2-18:1, 3-18:0), ER membrane (EC 2.3.1.20, 2.3.1.22, 2.3.1.26), encoded by YNR019W or YOR245C. PMID 22345606.
- oleoyl-CoA + diglyceride (1-16:0, 2-18:1) → coenzyme A + triglyceride (1-16:0, 2-18:1, 3-18:1) in the endoplasmic reticulum membrane. diacylglycerol acyltransferase (1-16:0, 2-18:1, 3-18:1), ER membrane (EC 2.3.1.20, 2.3.1.22, 2.3.1.26), encoded by YNR019W or YOR245C. PMID 22345606.
- palmitoleoyl-CoA(4-) + glycerol 3-phosphate → coenzyme A + 1-acyl-sn-glycerol 3-phosphate (16:1) in the endoplasmic reticulum membrane. glycerol-3-phosphate acyltransferase (16:1), ER membrane (EC 2.3.1.15, 2.3.1.42), encoded by YBL011W or YBL011W. PMID 22345606.
- oleoyl-CoA + 1-acyl-sn-glycerol 3-phosphate (16:1) → coenzyme A + phosphatidate (1-16:1, 2-18:1) in the endoplasmic reticulum membrane. 1-acyl-sn-glycerol-3-phosphate acyltransferase (1-16:1, 2-18:1), ER membrane (EC 2.3.1.23, 2.3.1.51), encoded by YDL052C. PMID 22345606.
- H2O + phosphatidate (1-16:1, 2-18:1) → phosphate + diglyceride (1-16:1, 2-18:1) in the endoplasmic reticulum membrane. PA phosphatase (1-16:1, 2-18:1), ER membrane (EC 3.1.3.4), encoded by YMR165C. PMID 22345606.
- palmitoyl-CoA + diglyceride (1-16:1, 2-18:1) → coenzyme A + triglyceride (1-16:1, 2-18:1, 3-16:0) in the endoplasmic reticulum membrane. diacylglycerol acyltransferase (1-16:1, 2-18:1, 3-16:0), ER membrane (EC 2.3.1.20, 2.3.1.22, 2.3.1.26), encoded by YNR019W or YOR245C. PMID 22345606.
- palmitoleoyl-CoA(4-) + diglyceride (1-16:1, 2-18:1) → coenzyme A + triglyceride (1-16:1, 2-18:1, 3-16:1) in the endoplasmic reticulum membrane. diacylglycerol acyltransferase (1-16:1, 2-18:1, 3-16:1), ER membrane (EC 2.3.1.20, 2.3.1.22, 2.3.1.26), encoded by YNR019W or YOR245C. PMID 22345606.
- stearoyl-CoA + diglyceride (1-16:1, 2-18:1) → coenzyme A + triglyceride (1-16:1, 2-18:1, 3-18:0) in the endoplasmic reticulum membrane. diacylglycerol acyltransferase (1-16:1, 2-18:1, 3-18:0), ER membrane (EC 2.3.1.20, 2.3.1.22, 2.3.1.26), encoded by YNR019W or YOR245C. PMID 22345606.
- oleoyl-CoA + diglyceride (1-16:1, 2-18:1) → coenzyme A + triglyceride (1-16:1, 2-18:1, 3-18:1) in the endoplasmic reticulum membrane. diacylglycerol acyltransferase (1-16:1, 2-18:1, 3-18:1), ER membrane (EC 2.3.1.20, 2.3.1.22, 2.3.1.26), encoded by YNR019W or YOR245C. PMID 22345606.
- stearoyl-CoA + glycerol 3-phosphate → coenzyme A + 1-acyl-sn-glycerol 3-phosphate (18:0) in the endoplasmic reticulum membrane. glycerol-3-phosphate acyltransferase (18:0), ER membrane (EC 2.3.1.15, 2.3.1.42), encoded by YBL011W or YBL011W. PMID 22345606.
- oleoyl-CoA + 1-acyl-sn-glycerol 3-phosphate (18:0) → coenzyme A + phosphatidate (1-18:0, 2-18:1) in the endoplasmic reticulum membrane. 1-acyl-sn-glycerol-3-phosphate acyltransferase (1-18:0, 2-18:1), ER membrane (EC 2.3.1.23, 2.3.1.51), encoded by YDL052C. PMID 22345606.
- H2O + phosphatidate (1-18:0, 2-18:1) → phosphate + diglyceride (1-18:0, 2-18:1) in the endoplasmic reticulum membrane. PA phosphatase (1-18:0, 2-18:1), ER membrane (EC 3.1.3.4), encoded by YMR165C. PMID 22345606.
- palmitoyl-CoA + diglyceride (1-18:0, 2-18:1) → coenzyme A + triglyceride (1-18:0, 2-18:1, 3-16:0) in the endoplasmic reticulum membrane. diacylglycerol acyltransferase (1-18:0, 2-18:1, 3-16:0), ER membrane (EC 2.3.1.20, 2.3.1.22, 2.3.1.26), encoded by YNR019W or YOR245C. PMID 22345606.
- palmitoleoyl-CoA(4-) + diglyceride (1-18:0, 2-18:1) → coenzyme A + triglyceride (1-18:0, 2-18:1, 3-16:1) in the endoplasmic reticulum membrane. diacylglycerol acyltransferase (1-18:0, 2-18:1, 3-16:1), ER membrane (EC 2.3.1.20, 2.3.1.22, 2.3.1.26), encoded by YNR019W or YOR245C. PMID 22345606.
- stearoyl-CoA + diglyceride (1-18:0, 2-18:1) → coenzyme A + triglyceride (1-18:0, 2-18:1, 3-18:0) in the endoplasmic reticulum membrane. diacylglycerol acyltransferase (1-18:0, 2-18:1, 3-18:0), ER membrane (EC 2.3.1.20, 2.3.1.22, 2.3.1.26), encoded by YNR019W or YOR245C. PMID 22345606.
- oleoyl-CoA + diglyceride (1-18:0, 2-18:1) → coenzyme A + triglyceride (1-18:0, 2-18:1, 3-18:1) in the endoplasmic reticulum membrane. diacylglycerol acyltransferase (1-18:0, 2-18:1, 3-18:1), ER membrane (EC 2.3.1.20, 2.3.1.22, 2.3.1.26), encoded by YNR019W or YOR245C. PMID 22345606.
- oleoyl-CoA + glycerol 3-phosphate → coenzyme A + 1-acyl-sn-glycerol 3-phosphate (18:1) in the endoplasmic reticulum membrane. glycerol-3-phosphate acyltransferase (18:1), ER membrane (EC 2.3.1.15, 2.3.1.42), encoded by YBL011W or YBL011W. PMID 22345606.
- oleoyl-CoA + 1-acyl-sn-glycerol 3-phosphate (18:1) → coenzyme A + phosphatidate (1-18:1, 2-18:1) in the endoplasmic reticulum membrane. 1-acyl-sn-glycerol-3-phosphate acyltransferase (1-18:1, 2-18:1), ER membrane (EC 2.3.1.23, 2.3.1.51), encoded by YDL052C. PMID 22345606.
- H2O + phosphatidate (1-18:1, 2-18:1) → phosphate + diglyceride (1-18:1, 2-18:1) in the endoplasmic reticulum membrane. PA phosphatase (1-18:1, 2-18:1), ER membrane (EC 3.1.3.4), encoded by YMR165C. PMID 22345606.
- palmitoyl-CoA + diglyceride (1-18:1, 2-18:1) → coenzyme A + triglyceride (1-18:1, 2-18:1, 3-16:0) in the endoplasmic reticulum membrane. diacylglycerol acyltransferase (1-18:1, 2-18:1, 3-16:0), ER membrane (EC 2.3.1.20, 2.3.1.22, 2.3.1.26), encoded by YNR019W or YOR245C. PMID 22345606.
- palmitoleoyl-CoA(4-) + diglyceride (1-18:1, 2-18:1) → coenzyme A + triglyceride (1-18:1, 2-18:1, 3-16:1) in the endoplasmic reticulum membrane. diacylglycerol acyltransferase (1-18:1, 2-18:1, 3-16:1), ER membrane (EC 2.3.1.20, 2.3.1.22, 2.3.1.26), encoded by YNR019W or YOR245C. PMID 22345606.
- stearoyl-CoA + diglyceride (1-18:1, 2-18:1) → coenzyme A + triglyceride (1-18:1, 2-18:1, 3-18:0) in the endoplasmic reticulum membrane. diacylglycerol acyltransferase (1-18:1, 2-18:1, 3-18:0), ER membrane (EC 2.3.1.20, 2.3.1.22, 2.3.1.26), encoded by YNR019W or YOR245C. PMID 22345606.
- oleoyl-CoA + diglyceride (1-18:1, 2-18:1) → coenzyme A + triglyceride (1-18:1, 2-18:1, 3-18:1) in the endoplasmic reticulum membrane. diacylglycerol acyltransferase (1-18:1, 2-18:1, 3-18:1), ER membrane (EC 2.3.1.20, 2.3.1.22, 2.3.1.26), encoded by YNR019W or YOR245C. PMID 22345606.
- palmitoyl-CoA + dihydroxyacetone phosphate → coenzyme A + acylglycerone phosphate (16:0) in the endoplasmic reticulum membrane. dihydroxyacetone phosphate acyltransferase (16:0), ER membrane (EC 2.3.1.15, 2.3.1.42), encoded by YBL011W or YBL011W. PMID 22345606.
- palmitoleoyl-CoA(4-) + dihydroxyacetone phosphate → coenzyme A + acylglycerone phosphate (16:1) in the endoplasmic reticulum membrane. dihydroxyacetone phosphate acyltransferase (16:1), ER membrane (EC 2.3.1.15, 2.3.1.42), encoded by YBL011W or YBL011W. PMID 22345606.
- stearoyl-CoA + dihydroxyacetone phosphate → coenzyme A + acylglycerone phosphate (18:0) in the endoplasmic reticulum membrane. dihydroxyacetone phosphate acyltransferase (18:0), ER membrane (EC 2.3.1.15, 2.3.1.42), encoded by YBL011W or YBL011W. PMID 22345606.
- oleoyl-CoA + dihydroxyacetone phosphate → coenzyme A + acylglycerone phosphate (18:1) in the endoplasmic reticulum membrane. dihydroxyacetone phosphate acyltransferase (18:1), ER membrane (EC 2.3.1.15, 2.3.1.42), encoded by YBL011W or YBL011W. PMID 22345606.
- glycerol 3-phosphate + palmitoyl-CoA → coenzyme A + 1-acyl-sn-glycerol 3-phosphate (16:0) in the lipid particle. glycerol-3-phosphate acyltransferase (16:0), lipid particle (EC 2.3.1.15, 2.3.1.42), encoded by YBL011W or YBL011W. PMID 22345606.
- oleoyl-CoA + 1-acyl-sn-glycerol 3-phosphate (16:0) → coenzyme A + phosphatidate (1-16:0, 2-18:1) in the lipid particle. 1-acyl-sn-glycerol-3-phosphate acyltransferase (1-16:0, 2-18:1), lipid particle (EC 2.3.1.51, 3.1.1.3), encoded by YDL052C or YKR089C. PMID 22345606.
- glycerol 3-phosphate + palmitoleoyl-CoA(4-) → coenzyme A + 1-acyl-sn-glycerol 3-phosphate (16:1) in the lipid particle. glycerol-3-phosphate acyltransferase (16:1), lipid particle (EC 2.3.1.15, 2.3.1.42), encoded by YBL011W or YBL011W. PMID 22345606.
- oleoyl-CoA + 1-acyl-sn-glycerol 3-phosphate (16:1) → coenzyme A + phosphatidate (1-16:1, 2-18:1) in the lipid particle. 1-acyl-sn-glycerol-3-phosphate acyltransferase (1-16:1, 2-18:1), lipid particle (EC 2.3.1.51, 3.1.1.3), encoded by YDL052C or YKR089C. PMID 22345606.
- glycerol 3-phosphate + stearoyl-CoA → coenzyme A + 1-acyl-sn-glycerol 3-phosphate (18:0) in the lipid particle. glycerol-3-phosphate acyltransferase (18:0), lipid particle (EC 2.3.1.15, 2.3.1.42), encoded by YBL011W or YBL011W. PMID 22345606.
- oleoyl-CoA + 1-acyl-sn-glycerol 3-phosphate (18:0) → coenzyme A + phosphatidate (1-18:0, 2-18:1) in the lipid particle. 1-acyl-sn-glycerol-3-phosphate acyltransferase (1-18:0, 2-18:1), lipid particle (EC 2.3.1.51, 3.1.1.3), encoded by YDL052C or YKR089C. PMID 22345606.
- glycerol 3-phosphate + oleoyl-CoA → coenzyme A + 1-acyl-sn-glycerol 3-phosphate (18:1) in the lipid particle. glycerol-3-phosphate acyltransferase (18:1), lipid particle (EC 2.3.1.15, 2.3.1.42), encoded by YBL011W or YBL011W. PMID 22345606.
- oleoyl-CoA + 1-acyl-sn-glycerol 3-phosphate (18:1) → coenzyme A + phosphatidate (1-18:1, 2-18:1) in the lipid particle. 1-acyl-sn-glycerol-3-phosphate acyltransferase (1-18:1, 2-18:1), lipid particle (EC 2.3.1.51, 3.1.1.3), encoded by YDL052C or YKR089C. PMID 22345606.
- dihydroxyacetone phosphate + palmitoyl-CoA → coenzyme A + acylglycerone phosphate (16:0) in the lipid particle. dihydroxyacetone phosphate acyltransferase (16:0), lipid particle (EC 2.3.1.15, 2.3.1.42), encoded by YBL011W or YBL011W. PMID 22345606.
- dihydroxyacetone phosphate + palmitoleoyl-CoA(4-) → coenzyme A + acylglycerone phosphate (16:1) in the lipid particle. dihydroxyacetone phosphate acyltransferase (16:1), lipid particle (EC 2.3.1.15, 2.3.1.42), encoded by YBL011W or YBL011W. PMID 22345606.
- dihydroxyacetone phosphate + stearoyl-CoA → coenzyme A + acylglycerone phosphate (18:0) in the lipid particle. dihydroxyacetone phosphate acyltransferase (18:0), lipid particle (EC 2.3.1.15, 2.3.1.42), encoded by YBL011W or YBL011W. PMID 22345606.
- dihydroxyacetone phosphate + oleoyl-CoA → coenzyme A + acylglycerone phosphate (18:1) in the lipid particle. dihydroxyacetone phosphate acyltransferase (18:1), lipid particle (EC 2.3.1.15, 2.3.1.42), encoded by YBL011W or YBL011W. PMID 22345606.
- H2O + phosphatidate (1-16:0, 2-16:1) → phosphate + diglyceride (1-16:0, 2-16:1) in the endoplasmic reticulum membrane. PA phosphatase (1-16:0, 2-16:1), ER membrane (EC 3.1.3.4), encoded by YMR165C. PMID 22345606.
- palmitoyl-CoA + diglyceride (1-16:0, 2-16:1) → coenzyme A + triglyceride (1-16:0, 2-16:1, 3-16:0) in the endoplasmic reticulum membrane. diacylglycerol acyltransferase (1-16:0, 2-16:1, 3-16:0), ER membrane (EC 2.3.1.20, 2.3.1.22, 2.3.1.26), encoded by YNR019W or YOR245C. PMID 22345606.
- palmitoleoyl-CoA(4-) + diglyceride (1-16:0, 2-16:1) → coenzyme A + triglyceride (1-16:0, 2-16:1, 3-16:1) in the endoplasmic reticulum membrane. diacylglycerol acyltransferase (1-16:0, 2-16:1, 3-16:1), ER membrane (EC 2.3.1.20, 2.3.1.22, 2.3.1.26), encoded by YNR019W or YOR245C. PMID 22345606.
- stearoyl-CoA + diglyceride (1-16:0, 2-16:1) → coenzyme A + triglyceride (1-16:0, 2-16:1, 3-18:0) in the endoplasmic reticulum membrane. diacylglycerol acyltransferase (1-16:0, 2-16:1, 3-18:0), ER membrane (EC 2.3.1.20, 2.3.1.22, 2.3.1.26), encoded by YNR019W or YOR245C. PMID 22345606.
- oleoyl-CoA + diglyceride (1-16:0, 2-16:1) → coenzyme A + triglyceride (1-16:0, 2-16:1, 3-18:1) in the endoplasmic reticulum membrane. diacylglycerol acyltransferase (1-16:0, 2-16:1, 3-18:1), ER membrane (EC 2.3.1.20, 2.3.1.22, 2.3.1.26), encoded by YNR019W or YOR245C. PMID 22345606.
- H2O + phosphatidate (1-16:1, 2-16:1) → phosphate + diglyceride (1-16:1, 2-16:1) in the endoplasmic reticulum membrane. PA phosphatase (1-16:1, 2-16:1), ER membrane (EC 3.1.3.4), encoded by YMR165C. PMID 22345606.
- palmitoyl-CoA + diglyceride (1-16:1, 2-16:1) → coenzyme A + triglyceride (1-16:1, 2-16:1, 3-16:0) in the endoplasmic reticulum membrane. diacylglycerol acyltransferase (1-16:1, 2-16:1, 3-16:0), ER membrane (EC 2.3.1.20, 2.3.1.22, 2.3.1.26), encoded by YNR019W or YOR245C. PMID 22345606.
- palmitoleoyl-CoA(4-) + diglyceride (1-16:1, 2-16:1) → coenzyme A + triglyceride (1-16:1, 2-16:1, 3-16:1) in the endoplasmic reticulum membrane. diacylglycerol acyltransferase (1-16:1, 2-16:1, 3-16:1), ER membrane (EC 2.3.1.20, 2.3.1.22, 2.3.1.26), encoded by YNR019W or YOR245C. PMID 22345606.
- stearoyl-CoA + diglyceride (1-16:1, 2-16:1) → coenzyme A + triglyceride (1-16:1, 2-16:1, 3-18:0) in the endoplasmic reticulum membrane. diacylglycerol acyltransferase (1-16:1, 2-16:1, 3-18:0), ER membrane (EC 2.3.1.20, 2.3.1.22, 2.3.1.26), encoded by YNR019W or YOR245C. PMID 22345606.
- oleoyl-CoA + diglyceride (1-16:1, 2-16:1) → coenzyme A + triglyceride (1-16:1, 2-16:1, 3-18:1) in the endoplasmic reticulum membrane. diacylglycerol acyltransferase (1-16:1, 2-16:1, 3-18:1), ER membrane (EC 2.3.1.20, 2.3.1.22, 2.3.1.26), encoded by YNR019W or YOR245C. PMID 22345606.
- H2O + phosphatidate (1-18:0, 2-16:1) → phosphate + diglyceride (1-18:0, 2-16:1) in the endoplasmic reticulum membrane. PA phosphatase (1-18:0, 2-16:1), ER membrane (EC 3.1.3.4), encoded by YMR165C. PMID 22345606.
- palmitoyl-CoA + diglyceride (1-18:0, 2-16:1) → coenzyme A + triglyceride (1-18:0, 2-16:1, 3-16:0) in the endoplasmic reticulum membrane. diacylglycerol acyltransferase (1-18:0, 2-16:1, 3-16:0), ER membrane (EC 2.3.1.20, 2.3.1.22, 2.3.1.26), encoded by YNR019W or YOR245C. PMID 22345606.
- palmitoleoyl-CoA(4-) + diglyceride (1-18:0, 2-16:1) → coenzyme A + triglyceride (1-18:0, 2-16:1, 3-16:1) in the endoplasmic reticulum membrane. diacylglycerol acyltransferase (1-18:0, 2-16:1, 3-16:1), ER membrane (EC 2.3.1.20, 2.3.1.22, 2.3.1.26), encoded by YNR019W or YOR245C. PMID 22345606.
- stearoyl-CoA + diglyceride (1-18:0, 2-16:1) → coenzyme A + triglyceride (1-18:0, 2-16:1, 3-18:0) in the endoplasmic reticulum membrane. diacylglycerol acyltransferase (1-18:0, 2-16:1, 3-18:0), ER membrane (EC 2.3.1.20, 2.3.1.22, 2.3.1.26), encoded by YNR019W or YOR245C. PMID 22345606.
- oleoyl-CoA + diglyceride (1-18:0, 2-16:1) → coenzyme A + triglyceride (1-18:0, 2-16:1, 3-18:1) in the endoplasmic reticulum membrane. diacylglycerol acyltransferase (1-18:0, 2-16:1, 3-18:1), ER membrane (EC 2.3.1.20, 2.3.1.22, 2.3.1.26), encoded by YNR019W or YOR245C. PMID 22345606.
- H2O + phosphatidate (1-18:1, 2-16:1) → phosphate + diglyceride (1-18:1, 2-16:1) in the endoplasmic reticulum membrane. PA phosphatase (1-18:1, 2-16:1), ER membrane (EC 3.1.3.4), encoded by YMR165C. PMID 22345606.
- palmitoyl-CoA + diglyceride (1-18:1, 2-16:1) → coenzyme A + triglyceride (1-18:1, 2-16:1, 3-16:0) in the endoplasmic reticulum membrane. diacylglycerol acyltransferase (1-18:1, 2-16:1, 3-16:0), ER membrane (EC 2.3.1.20, 2.3.1.22, 2.3.1.26), encoded by YNR019W or YOR245C. PMID 22345606.